ZZEF1 (zinc finger, ZZ-type with EF-hand domain 1)
Signalling relations curated in SPIKE. Organism: Homo sapiens.

- Interacts with: PTPN4 (IP) [PMID 16169070]; HSPB3 (IP) [PMID 16169070]; PHYHIP (IP) [PMID 16169070]; SKIL (Y2H) [PMID 15231748]